Type: protein
Organism: Homo sapiens

Curated causal relations that act on it:
DAMPS (stimulus) up-regulates the activity of [this protein] (indirect).
  Evidence (PMID 16037825): Among these sensors, members of the evolutionary conserved NLRs, together with AIM2 and pyrin, can assemble into a multimeric protein complex that is called the inflammasome (see poster).  An inflammasome assembles in response to a diverse range of pathogen-associated or danger-associated molecular patterns (PAMPs or DAMPs). The inflammasome platform leads to activation of caspase-1 through proximity-induced self-cleavage

PAMPs (stimulus) up-regulates the activity of [this protein] (indirect).
  Evidence (PMID 16037825): Among these sensors, members of the evolutionary conserved NLRs, together with AIM2 and pyrin, can assemble into a multimeric protein complex that is called the inflammasome (see poster).  An inflammasome assembles in response to a diverse range of pathogen-associated or danger-associated molecular patterns (PAMPs or DAMPs). The inflammasome platform leads to activation of caspase-1 through proximity-induced self-cleavage

Regulated entity: NAIP
Identifier: Q13075
Protein name: Baculoviral IAP repeat-containing protein 1